Organism: Bacteroides fragilis (strain YCH46)

Member: Acyl carrier protein, gene acpP (BF0220), UniProt Q64ZV7
  Location: Cytoplasm
  Function: Carrier of the growing fatty acid chain in fatty acid biosynthesis.
  Evidence for the pathway: by sequence model

Pathway: fatty acid biosynthesis (lipid metabolism) in Bacteroides fragilis (strain YCH46).
